Adenosine Triphosphate
Xenopus laevis, Comparative Toxicogenomics Database, MeSH D000255

Adenosine Triphosphate results in increased activity of protein:
- CFTR (PMID 15240343)
